A model for modulation of the gastric mucosal glycophenotype during Helicobacter pylori chronic infection and implications in bacterial adhesion and pathogenesis
Helicobacter pylori chronic infection and mucosal inflammation switches the human gastric glycosylation pathways. Ana Magalhães, et al. Biochim Biophys Acta. ;1852(9):1928-1939. PMC4638172, F6

A model for modulation of the gastric mucosal glycophenotype during Helicobacter pylori chronic infection and implications in bacterial adhesion and pathogenesis. In healthy gastric mucosa, H. pylori adhesion to the epithelial cells is mainly mediated by BabA recognition of H-type 1 (H1) and Lewis b (Leb) structures present on glycoproteins (mainly mucins) expressed on gastric surface epithelium. This glycan-mediated adhesion favors translocation of bacterial virulence factors, such as CagA and peptidoglycan (PGN), through the type IV secretion system (T4SS) into the host cells, leading to the activation of several intracellular signaling pathways that culminate in activation of transcription of proinflammatory cytokines, including IL-8 and TNF-α. We propose that during chronic infection and gastric mucosa inflammation, the increased levels of TNF-α result in stimulation of the NF-κB canonical pathway, with translocation of p65 to the nucleus and activation of B3GNT5 gene transcription. Although not depicted in this illustration, it cannot be excluded direct activation of NF-κB pathway by bacterial products (CagA, PGN) or activation by TNF-α secreted by recruited inflammatory cells. The up-regulation of β3Gnt5 activity leads to increased biosynthesis of terminal sialylated type 1/2 structures in glycosphingolipids, resulting in a remodeling of the gastric epithelial cells glycophenotype. The increased expression of the inflammation-associated sialylated structures, recognized by the sialic acid binding adhesin (SabA), promotes a closer membrane attachment of H. pylori to inflamed gastric mucosa, an important feature for infection chronicity.

Automatic matches of the figure's words to Homo sapiens gene names (unchecked): TNF, TNFRSF1A, B3GNT5, S100A8, CXCL8
